# UCM-14216
Type: synthetic organic

Targets:
1. LPA2 receptor [LPAR2] (antagonist, selective; pIC50 5.7; human; PMID 35948083)
2. LPA2 receptor [LPAR2] (antagonist, selective; pKd 8.9; human; PMID 35948083)